Regulator: rRNA_transcription
Type: phenotype
Organism: Homo sapiens
Identifier: SIGNOR-PH145

Targets:
rRNA_transcription (phenotype) up-regulates 28S mitochondrial small ribosomal subunit (complex) (indirect). PMID 25838379
rRNA_transcription (phenotype) up-regulates 39S mitochondrial large ribosomal subunit (complex) (indirect). PMID 25838379
rRNA_transcription (phenotype) up-regulates 40S cytosolic small ribosomal subunit (complex) (indirect). PMID 25901680
rRNA_transcription (phenotype) up-regulates 60S cytosolic large ribosomal subunit (complex) (indirect). PMID 25901680